tesB (Acyl-CoA thioesterase 2, P0AGG2), Escherichia coli K-12

Lipid metabolism enzyme curated in SwissLipids (SLP:000001819). Curated reactions: 9.

- hexanoyl-CoA + H2O => CoA + hexanoate + H+ [RHEA:40116]
- octanoyl-CoA + H2O => H+ + CoA + octanoate [RHEA:30144]
- H2O + decanoyl-CoA => decanoate + H+ + CoA [RHEA:40060]
- H2O + dodecanoyl-CoA => CoA + H+ + dodecanoate [RHEA:30136]
- tetradecanoyl-CoA + H2O => CoA + H+ + tetradecanoate [RHEA:40120]
- 1 H2O + 1 pentanoyl-CoA => 1 CoA + 1 H+ + 1 Pentanoate [RHEA:55053]
- 1 H2O + 1 4-methylpentanoyl-CoA => 1 4-methylpentanoate + 1 CoA + 1 H+ [RHEA:55065]
- 1 H2O + 1 (3R)-hydroxypentanoyl-CoA => 1 (3R)-hydroxypentanoate + 1 CoA + 1 H+ [RHEA:55085]
- 1 H2O + 1 (3S)-hydroxypentanoyl-CoA => 1 H+ + 1 (3S)-hydroxypentanoate + 1 CoA [RHEA:55097]